MNXR162014: Phospholipid: diacylglycerol acyltransferase (16:0/16:1(9Z)/16:0)

Reaction: 1,2-Diacyl-sn-glycerol(16:0/16:1(9Z)) (MNXM1091511) + Phosphatidylcholine(16:1(9Z)/16:0) (MNXM1093734) = 1-16:1(9Z)-2-lysophosphatidylcholine (MNXM1091650) + Triacylglycerol (16:0/16:1(9Z)/16:0) (MNXM1094176)
Not balanced or not checked.

The same reaction in each source database:
- BiGG PLDAGAT_PALM_HDE_PALM_PC_3_c (Phospholipid: diacylglycerol acyltransferase (16:0/16:1(9Z)/16:0)): 1-16:1(9Z)-2-lysophosphatidylcholine + Triacylglycerol (16:0/16:1(9Z)/16:0) = 1,2-Diacyl-sn-glycerol(16:0/16:1(9Z)) + Phosphatidylcholine(16:1(9Z)/16:0)
